Curated model of A. baumannii ATCC 19606 (BioModels MODEL2406250008): Carbapenem biosynthesis
Organism: Acinetobacter baumannii ATCC 19606 = CIP 70.34 = JCM 6841
2 reactions and 1 gene.

reaction | equation | compartment | EC | gene rule | PMID
R03314: Dehydration of L-glutamate 5-semialdehyde | L-Glutamate 5-semialdehyde <=> (S)-1-Pyrroline-5-carboxylate + H2O | cytoplasm | - | - | -
R10507: L-proline:(acceptor) oxidoreductase | L-Proline + FAD => (S)-1-Pyrroline-5-carboxylate + FADH2 | cytoplasm | 1.5.-.- | PROKKA_03130 | -